Organism: Arabidopsis thaliana
Source: GreenCells
Tissue: lateral root primordium

Markers from single-cell data (lncRNA) (1):
- AT3G06355 (ncRNA)

Cell type: Epidermis/Quiescent center, lateral root primordium
